# dTDP-4-O-demethyl-beta-L-noviose:novobiocic-acid 7-O-[4-O-demethyl-L-noviosyl]transferase
KEGG reaction R06770

Equation:
Novobiocic acid + dTDP-5-dimethyl-L-lyxose <=> Demethyldecarbamoylnovobiocin + dTDP

Compounds:
dTDP (C00363, C10H16N2O11P2)
Novobiocic acid (C12474, C22H21NO6)
Demethyldecarbamoylnovobiocin (C12475, C29H33NO10)
dTDP-5-dimethyl-L-lyxose (C12481, C17H28N2O15P2)

Substrate-product pairs:
dTDP / dTDP-5-dimethyl-L-lyxose (RC00005)
Novobiocic acid / Demethyldecarbamoylnovobiocin (RC00171)

Pathways:
Novobiocin biosynthesis (map00401)
Metabolic pathways (map01100)
Biosynthesis of secondary metabolites (map01110)

Enzymes:
L-demethylnoviosyl transferase (EC 2.4.1.302)

Orthologs:
L-demethylnoviosyl transferase (novM, cloM, K12711)

Cross-references:
RHEA: 36698
